Automatic matches of the figure's words to Homo sapiens gene names (unchecked): IFIH1, IFIT5, TLR7, IRF7, IFI44, CCL5, IFIT2, MX1, IFNB1, DHX58, OASL, EIF2AK2, OAS2, IFIT1, ISG15, OAS1, OAS3, IFIT3

Caption: The low antiviral gene expressions at the time of antiretroviral therapy (ART) initiation in cryptococcosis-associated immune reconstitution inflammatory syndrome (C-IRIS) group. The C-IRIS group exhibited significantly lower expression of genes associated with innate immune responses: specifically, those that involve activation of antiviral defense (for example, interferon-inducible genes (IFI), and other, connected with orange lines), or genes encoding enzymes, that directly restrict or inhibit viral replication (for example, oligoadenylate synthase [OAS] or helicases [DHX]). Interferon-induced protein with tetratricopeptide repeats (IFIT) family genes are predominantly induced by type I and type III interferons and are regulated by the pattern recognition and the JAK-STAT signaling pathway. The OAS genes encode a synthase family that is induced by interferons and catalyze the 2’,5’-oligomers of adenosine to bind and activate RNase L. The IFIT and OAS families of genes are one of many interferon-stimulated genes that play a significant role in the inhibition of cellular protein synthesis in infected cells and is particularly important in cellular resistance to viral infections. Transcripts (nodes), colored in blue, were downregulated (>1.5-fold) with the intensity of blue reflecting the degree of downregulation. Fold change for these transcripts’ expression is shown in . The orange line represents activation effect of the encoded protein. The blue line represents inactivation effect of the encoded protein. Transcripts were identified through functional analysis using Ingenuity Pathway Assistant (IPA) software.
Paper: Transcriptomic Predictors of Paradoxical Cryptococcosis-Associated Immune Reconstitution Inflammatory Syndrome. Irina Vlasova-St. Louis, et al. Open Forum Infect Dis. 2018 Jul;5(7):ofy157. PMC6051466, F2
Pathway figure: Low antiviral gene expressions at the time of antiretroviral therapy (ART) initiation in cryptococcosis-associated immune reconstitution inflammatory syndrome (C-IRIS) group
